Category: Systemic onset juvenile chronic arthritis
Organism: Homo sapiens
Source: DisGeNet, disease

Members (4):
HLA-DRB1, IL6, LACC1, MIF